Reaction: D-mannono-1,5-lactone + H2O2 = D-mannose + O2
Mass and charge balanced.

The same reaction in each source database:
- MetaCyc: D-mannopyranose + dioxygen => D-mannono-1,5-lactone + hydrogen peroxide
- SABIO-RK: O2 + D-Mannose = H2O2 + D-Mannono-1,5-lactone
- ModelSEED: O2 + D-Mannose = H2O2 + (3S,4S,5S,6R)-3,4,5-Trihydroxy-6-(hydroxymethyl)tetrahydro-2H-pyran-2-one

Names: D-mannose oxidase; glucose oxidase; hexose oxidase
EC numbers: 1.1.3.4 (glucose oxidase); 1.1.3.5 (hexose oxidase)
Source identifiers: MetaCyc RXN-13741, SABIO-RK 11800, ModelSEED rxn46674
MetaNetX MNXR151230
